Relations of Homo sapiens ATG16L2 in Comparative Toxicogenomics Database, through Pathway Commons
Gene-to-gene relations here were derived automatically, often by joining two papers through a shared chemical. They need not mean that one gene acts on the other.

ATG16L2 has its expression controlled by FOXO1 [PMID 33146789]; FOXO3 [PMID 33146789].
ATG16L2 is affected by N-acetyl-L-cysteine [PMID 33146789]; acrolein [PMID 32699268]; acrylamide [PMID 32763439]; aflatoxin B1 [PMID 20106945, 21632981, 21641981]; all-trans-retinoic acid [PMID 33167477]; alpha-pinene [PMID 32699268]; amosite asbestos [PMID 29626692]; aristolochic acid A [PMID 33212167]; benzo[a]pyrene [PMID 21632981, 22316170, 27901495]; bis(2-ethylhexyl) phthalate [PMID 31163220]; butanal [PMID 26079696]; cisplatin [PMID 27392435]; copper(II) sulfate [PMID 19549813]; dicrotophos [PMID 28302478]; ethyl methanesulfonate [PMID 23649840]; leflunomide [PMID 28988120]; methotrexate [PMID 21678067]; ozone [PMID 32699268, 35430440]; paracetamol [PMID 22230336, 33387578]; pentanal [PMID 26079696]; quercetin [PMID 21632981]; testosterone [PMID 33359661]; trovafloxacin [PMID 33609687]; urethane [PMID 28818685]; volatile organic compound [PMID 32699268].